MNXR107093: D-xylulose 5-phosphate D-glyceraldehyde-3-phosphate-lyase (adding phosphate; acetyl-phosphate-forming)

Reaction: D-glyceraldehyde 3-phosphate (MNXM1372045) + acetyl phosphate (MNXM280) + H2O (WATER) = D-xylulose 5-phosphate (MNXM186) + phosphate (MNXM9)
Mass and charge balanced.
Compounds:
- D-glyceraldehyde 3-phosphate (MNXM1372045; chebi:59776), C3H5O6P, charge -2, SMILES O=C[C@H](O)COP(=O)([O-])[O-]
- acetyl phosphate (MNXM280; chebi:22191), C2H3O5P, charge -2, SMILES CC(=O)OP(=O)([O-])[O-]
- H2O (WATER; mnx:WATER), H2O, charge 0, SMILES [H]O[H]
- D-xylulose 5-phosphate (MNXM186; chebi:57737), C5H9O8P, charge -2, SMILES O=C(CO)[C@@H](O)[C@H](O)COP(=O)([O-])[O-]
- phosphate (MNXM9; chebi:43474), HO4P, charge -2, SMILES [H]OP(=O)([O-])[O-]
EC numbers: 4.1.2.22 (fructose-6-phosphate phosphoketolase); 4.1.2.9 (phosphoketolase)

The same reaction in each source database:
- KEGG R01621 (D-xylulose 5-phosphate D-glyceraldehyde-3-phosphate-lyase (adding phosphate; acetyl-phosphate-forming)): D-Xylulose 5-phosphate + Orthophosphate <=> Acetyl phosphate + D-Glyceraldehyde 3-phosphate + H2O
- MetaCyc PHOSPHOKETOLASE-RXN: phosphate + D-xylulose 5-phosphate => H2O + D-glyceraldehyde 3-phosphate + acetyl phosphate
- Rhea 10468: D-xylulose 5-phosphate + phosphate = acetyl phosphate + D-glyceraldehyde 3-phosphate + H2O
- SABIO-RK 112: Phosphate + D-Xylulose 5-phosphate = D-Glyceraldehyde 3-phosphate + H2O + Acetyl phosphate
- ModelSEED rxn01187 (D-Xylulose 5-phosphate D-glyceraldehyde-3-phosphate-lyase (adding phosphate; acetyl-phosphate-forming); D-Xylulose 5-phosphate D-glyceraldehyde-3-phosphate-lyase; D-Xylulose 5-phosphate D-glyceraldehyde-3-phosphate-lyase (adding phosphate; D-xylulose-5-phosphate D-glyceraldehyde-3-phosphate-lyase (adding phosphate, acetyl-phosphate-forming); D-xylulose-5-phosphate D-glyceraldehyde-3-phosphate-lyase (phosphate-acetylating); R01621; Xylulose-5-phosphate phosphoketolase; acetyl-phosphate-forming); phosphoketolase): Phosphate + D-Xylulose5-phosphate = H2O + Glyceraldehyde3-phosphate + Acetylphosphate
- VMH PKL: hydrogenphosphate + D-xylulose 5-phosphate(2-) => Water + Acetyl phosphate + Glyceraldehyde 3-phosphate
- VMH XU5PG3PL: hydrogenphosphate + D-xylulose 5-phosphate(2-) => Water + Acetyl phosphate + Glyceraldehyde 3-phosphate
